SNR71 (SGD:S000006462)
Organism: Saccharomyces cerevisiae S288C
Type: Gene Ontology causal activity model

Annotated activities:
- SNR71 acts in rRNA methylation [PMID 10024243]
- SNR71 has rRNA 2'-O-ribose methylation guide activity [PMID 10024243]
Other statements:
- SNR71 (located in nucleolus) [PMID 10024243]
- SNR71 (part of box C/D methylation guide snoRNP complex) [PMID 10024243]